Complex: AnkG-PKP2-Cx43 complex
Organism: Rattus norvegicus
Source: CORUM 5.0

Subunits:
- Ank3
- Gja1
- Pkp2